mTORC1 (mTOR complex1)
Signalling relations curated in SPIKE. Organism: Homo sapiens.

- Complex with members: MTOR, RPTOR, MLST8
- Upstream: TELO2 activates (+) mTORC1 by physical interaction, acting on MTOR [Kaizuka 2010, PMID 20427287]
- Upstream: TTI1 activates (+) mTORC1 by physical interaction, acting on MTOR [Kaizuka 2010, PMID 20427287]
- Downstream: mTORC1 inhibits (-) Autophagy by indirect [Pattingre 2008, PMID 17928127] [Sarbassov 2005, PMID 16226444]